# Nucleoli
Organism: Homo sapiens
Source: HPA subcellular, additional location

Members (235):
- ABCF3, ABTB1, ACOX1, ACOXL, ACTR2, ADPRHL1, AFG2B, AMPD3, ANAPC11, ARHGAP11A, ARID5A, ASB18, ATF6B, ATXN1L, B3GNT4, BNIP2, C2CD4A, C2orf68, C9orf152, CAMKMT, CBS, CCDC171, CCNY, CD1E, CENPP, CHD7, CHDH, CHST1, CIPC, CMAS, COX7A2L, CPT2, CRELD1, CSTB, CTSB, CUL1, CUTC, CYB561A3, DDAH1, DDRGK1, DDX11, DDX28, DDX41, DHRS3, DHX9, DIAPH2, DPH5, EWSR1, FAM131C, FAM90A1
- FAM90A10, FAM90A11, FAM90A12, FAM90A13, FAM90A14, FAM90A15, FAM90A16, FAM90A17, FAM90A18, FAM90A19, FAM90A20, FAM90A22, FAM90A23, FAM90A24, FAM90A26, FAM90A3, FAM90A5, FAM90A7, FAM90A8, FAM90A9, FAR2, FAU, FEN1, FIRRM, FXYD1, GABRG3, GEMIN2, GMPR2, GSKIP, HAP1, HES7, HIRIP3, HMGB3, HMGN2, HMGN4, HORMAD1, HTD2, IER5, IFI27L2, IFI35, KDM7A, KIAA0319L, KLLN, KRCC1, LEKR1, LRCH1, LRP10, LRRC10B, LZTS1, M1AP
- MESP1, MIX23, MORN1, MRPL40, MRPS27, MRPS31, MRTO4, MTX2, MYSM1, NAA10, NARF, NRG2, NSD2, NUCKS1, NUDT14, NUFIP1, OSBPL3, OTUD7A, P3H1, P3H3, PACSIN1, PARP1, PARP2, PCDH1, PDCD7, PDK3, PELI3, PFDN1, PHTF1, POP5, PPDPF, PPIL3, PPIL6, PPM1D, PTCH2, PTH1R, PTPN6, PTTG1, PTTG2, PURG, PUS7L, RABGEF1, RAC1, RAG1, RBMY1A1, RBMY1B, RBMY1D, RBMY1E, RBMY1F, RGCC
- RLF, RNF125, RNF215, RPL18, RPL26, RPL26L1, RPL34, RPL7, RPL9P8, RPS17, RPS25, RPS26, RPS27, RPS27L, RPS6KA6, SDHA, SDHAF2, SERF2, SIX1, SKP2, SLC11A1, SLC35F3, SMC2, SMIM20, SNAPC3, SNAPIN, SPC24, SPG11, SPRY3, SRSF9, STEAP3, TAF13, TANK, TAOK2, TBCA, TBL1X, TBPL1, TCEA1, TFF3, THTPA, THUMPD3, TMEM178B, TMEM42, TMX1, TNFRSF9, TNNI1, TOP2A, TRAF6, TRIM34, TRIM51
- TRIM51G, TRMT1L, TTC27, TTK, TUT4, TWIST2, UBE2I, UBFD1, UCHL5, UCK1, UFD1, USP42, VMP1, VPS51, VSIG4, VWA5A, WASL, WDR12, WDR55, XDH, ZCCHC9, ZEB1, ZFX, ZFY, ZNF121, ZNF362, ZNF417, ZNF428, ZNF444, ZNF554, ZNF587, ZNF615, ZNF627, ZNF696, ZNF878